Ortholog: acyl-CoA:medium-chain-alcohol O-acyltransferase
KEGG ortholog K28314
Symbol: PhWS1
EC: 2.3.1.332
